Curated chemical-gene interactions, Comparative Toxicogenomics Database
Organism: Homo sapiens

The compound results in increased expression of mRNA:
- ANXA10, S100P (PMID 32194361)
- CYP19A1 (PMID 26464060)

The compound binds to protein:
- AR, ESR1, THRA (PMID 31550567)

The compound results in decreased expression of mRNA:
- ARG1, G6PC1 (PMID 32194361)

The compound results in decreased expression of protein:
- CYP2C19, CYP7A1 (PMID 32194361)

The compound results in increased activity of protein:
- CYP19A1 (PMID 26464060)

The compound results in increased expression of:
- CYP3A7 (PMID 28750898)

The compound results in decreased activity of protein:
- SLC22A2 (PMID 31364238)

Interactions in context:
- [NADP co-treated with CYP3A4 protein] results in increased activity of the compound (PMID 16153789)
- Estriol inhibits the reaction [the compound results in increased expression of CYP3A7] (PMID 28750898)

Effects on cell and tissue processes:
- the compound affects hormone metabolic process, in Serum (PMID 34073889)
- the compound results in decreased negative regulation of female gonad development, in Ovary (PMID 31550567)
- the compound results in decreased negative regulation of male gonad development, in Testis (PMID 31550567)
- the compound results in increased negative regulation of multicellular organism growth, in Body Regions (PMID 31550567)
- the compound results in decreased thyroid hormone generation, in Body Regions (PMID 31550567)
- [the compound results in decreased thyroid hormone generation] which results in decreased secretion of Thyroxine, in Body Regions (PMID 31550567)

Compound: Thiamethoxam (MeSH D000077922)
